1,4-cyclohexanedimethanol
Oryzias latipes, Comparative Toxicogenomics Database, MeSH C023353

1,4-cyclohexanedimethanol results in increased expression of mRNA:
- VIT-6 (PMID 26289545)

Effects on cell and tissue processes:
- 1,4-cyclohexanedimethanol results in decreased positive regulation of multicellular organism growth, in Tissues (PMID 26289545)
